EC 4.1.1.113: trans-aconitate decarboxylase

Class: Lyases (EC 4.-.-.-) > Carbon-carbon lyases (EC 4.1.-.-) > Carboxy-lyases (EC 4.1.1.-)
Reaction catalysed:
- trans-aconitate + H(+) = itaconate + CO2
Rhea reactions: trans-aconitate + H(+) = itaconate + CO2 (RHEA:57728)
Comments:
- The enzyme, characterized from the smut fungus Ustilago maydis, is involved in an alternative pathway for the biosynthesis of itaconate. cf. EC 4.1.1.6.
Pathways recorded on its proteins:
- Secondary metabolite biosynthesis (1)

Swiss-Prot proteins (1 in 1 organisms):
- Mycosarcoma maydis (Corn smut fungus) (Ustilago maydis): TAD1 (A0A0U2UYC4)
